CHRNA9: pathway-derived functional interactions
Reactome functional interaction network. Organism: Homo sapiens.

- CHRNA9 is functionally linked, without direction, to [same complex] CHRNA10, CHRNA7.